phenylethanol biosynthesis (MetaCyc pathway; reactions matched in BKMS-react)

1. L-phenylalanine = phenylethylamine + CO2
   enzyme: valine decarboxylase (EC 4.1.1.14); arginine decarboxylase (EC 4.1.1.19) [Escherichia coli K-12 adiA, speA; Arabidopsis thaliana ADC1, ADC2; Bacillus subtilis subsp. subtilis str. 168 speA]; tyrosine decarboxylase (EC 4.1.1.25) [Arabidopsis thaliana TYRDC]; aromatic-L-amino-acid decarboxylase (EC 4.1.1.28) [Homo sapiens DDC; Mus musculus Ddc]; phenylalanine decarboxylase (EC 4.1.1.53)
   note: natural substrates
   ids: KEGG R00699; MetaCyc PHENYLALANINE-DECARBOXYLASE-RXN; SABIO-RK 1078; BRENDA BR313
2. L-phenylalanine + O2 + H2O = phenylacetaldehyde + CO2 + NH3 + H2O2
   enzyme: phenylacetaldehyde synthase (EC 4.1.1.109) [Arabidopsis thaliana ELI5]
   note: natural substrates
   ids: MetaCyc RXN-8990; BRENDA BR52269
3. 2-phenylethylamine + H2O + O2 = 2-phenylethanal + NH3 + H2O2
   enzyme: primary-amine oxidase (EC 1.4.3.21) [Homo sapiens AOC2, AOC3, MAOA, MAOB; Mus musculus Aoc2, Aoc3, Maoa, Maob; Escherichia coli K-12 tynA; Arabidopsis thaliana At1g31672, AO1, CuAOalpha2, CuAOalpha3, CuAOgamma1, CuAOgamma2, CuAOzeta]; diamine oxidase (EC 1.4.3.22) [Homo sapiens AOC1; Mus musculus Aoc1]; monoamine oxidase (EC 1.4.3.4) [Homo sapiens MAOA, MAOB; Mus musculus Maoa, Maob]; (S)-6-hydroxynicotine oxidase (EC 1.5.3.5)
   note: see R02612 (1.4.99.4); natural substrates
   ids: KEGG R02613; MetaCyc RXN-10817; SABIO-RK 2518; BRENDA BS259121
4. phenylacetaldehyde + NADPH + H+ = phenylethanol + NADP+
   enzyme:  (EC 1.1.1); geraniol dehydrogenase (NADP+) (EC 1.1.1.183); indole-3-acetaldehyde reductase (NADPH) (EC 1.1.1.191); alcohol dehydrogenase (NADP+) (EC 1.1.1.2) [Homo sapiens AKR1A1, AKR7A3; Mus musculus Akr1a1; Saccharomyces cerevisiae S288C ADH6, ADH7, YPR1; Escherichia coli K-12 ahr, dkgA, dkgB, gpr, yahK, yeaE, yqhD]; aldose reductase (EC 1.1.1.21) [Homo sapiens AKR1B1; Mus musculus Akr1b7, Akr1b8, Akr1b1; Saccharomyces cerevisiae S288C GRE3]; alcohol dehydrogenase [NAD(P)+] (EC 1.1.1.71) [Homo sapiens CBR1; Mus musculus Cbr1]; aryl-alcohol dehydrogenase (EC 1.1.1.90) [Homo sapiens ADH1B, ADH1C]; aryl-alcohol dehydrogenase (NADP+) (EC 1.1.1.91)
   note: natural substrates
   ids: MetaCyc RXN-13536; SABIO-RK 10807; BRENDA BS187481
5. phenylethanol + NAD+ = phenylacetaldehyde + NADH
   enzyme: alcohol dehydrogenase (EC 1.1.1.1) [Homo sapiens ADH1A, ADH1B, ADH1C, ADH6, ADH7, ADH5; Mus musculus Adh1, Adh7, Adh5; Saccharomyces cerevisiae S288C ADH1, ADH2, ADH3, ADH4, ADH5, SFA1; Escherichia coli K-12 yiaY, adhE, adhP, eutG, frmA; Arabidopsis thaliana ADH1, At1g22430, At1g22440, At1g32780, At1g64710, At4g22110, At5g24760, At5g42250, ADH2]; indole-3-acetaldehyde reductase (NADH) (EC 1.1.1.190); alcohol dehydrogenase [NAD(P)+] (EC 1.1.1.71) [Homo sapiens CBR1; Mus musculus Cbr1]; aryl-alcohol dehydrogenase (EC 1.1.1.90) [Homo sapiens ADH1B, ADH1C]; (S)-specific secondary alcohol dehydrogenase (EC 1.1.1.B3)
   note: natural substrates
   ids: KEGG R02611; MetaCyc RXN-7700; SABIO-RK 2516; BRENDA BS186840
Gene names in square brackets are Swiss-Prot proteins with that EC number.